ZDB-PUB-190118-6 spo11 Drer
Organism: Danio rerio
Type: Gene Ontology causal activity model

Activities:
1. activity of spo11 [mutant phenotype: PMID 30653507]
   is causally upstream of or within chromosome organization involved in meiotic cell cycle [mutant phenotype: PMID 30653507]

Gene products: spo11